Organism: Homo sapiens
Source: PhosphoSitePlus kinase-substrate dataset
Notation: residue and position, then seven residues on each side, with modifiable residues in lower case

Substrates (27):
- CCND1 (cyclin D1): T286 EEVDLACtPtDVRDV (in vivo and in vitro)
- NFKBIA (NFKB inhibitor alpha): S32 LLDDRHDsGLDsMkD (in vivo and in vitro); S36 RHDsGLDsMkDEEyE (in vivo and in vitro)
- CTNNB1 (catenin beta 1): S37 yLDsGIHsGATtTAP (in vivo); S45 GATtTAPsLsGkGNP (in vivo); S33 QQQsyLDsGIHsGAT (in vivo); T41 GIHsGATtTAPsLsG (in vivo)
- COPS5 (COP9 signalosome subunit 5): S201 kPPDEGPsEyQtIPL (in vivo and in vitro); T205 EGPsEyQtIPLNkIE (in vivo and in vitro)
- FOXO3 (forkhead box O3): S644 GLDFNFDsLISTQNV in FOXO-TAD (in vitro)
- ESR1 (estrogen receptor 1): S118 LHPPPQLsPFLQPHG in Oest_recep (in vitro)
- ATG16L1 (autophagy related 16 like 1): S278 PAGGLLDsITNIFGR (in vivo and in vitro)
- CREBBP (CREB binding lysine acetyltransferase): S1382 MkSRFVDsGEMsESF in HAT_KAT11 (in vivo and in vitro); S1386 FVDsGEMsESFPyRT in HAT_KAT11 (in vivo and in vitro)
- RELB (RELB proto-oncogene, NF-kB subunit): S472 DFFSGTVsLPGLEPP in RelB_transactiv (in vivo and in vitro)
- MYC (MYC proto-oncogene, bHLH transcription factor): S82 PLsPsRRsGLCsPSy in Myc_N (in vivo and in vitro); S86 sRRsGLCsPSyVAVt in Myc_N (in vivo and in vitro)
- ELAVL1 (ELAV like RNA binding protein 1): S304 EAAMAIAsLNGYRLG in RRM_1 (in vivo)
- H3C1 (H3 clustered histone 1): S10 tkQtArkstGGkAPr in Histone (in vivo)
- BCL3 (BCL3 transcription coactivator): S454 PsPAPGGs_______ (in vitro)
- RELA (RELA proto-oncogene, NF-kB subunit): S536 sGDEDFSsIADMDFS (in vivo and in vitro)
- NFKB1 (nuclear factor kappa B subunit 1): S923 DELRDSDsVCDsGVE (in vitro); S927 DSDsVCDsGVETsFR (in vivo and in vitro); S932 CDsGVETsFRKLsFt (in vivo and in vitro)
- MAP3K14 (mitogen-activated protein kinase kinase kinase 14): S820 PsKAsQSsRDTLSSG (in vitro); S817 EKNPsKAsQSsRDTL (in vitro); S814 DDSEKNPsKAsQSsR (in vitro)
- NFKB2 (nuclear factor kappa B subunit 2): S870 kEDsAyGsQsVEQEA (in vitro); S872 DsAyGsQsVEQEAEK (in vitro); S115 sLVGkQCsELGICAV in RHD_DNA_bind (in vitro); S99 EVDLVtHsDPPRAHA in RHD_DNA_bind (in vitro); S123 ELGICAVsVGPKDMT in RHD_DNA_bind (in vitro); S108 PPRAHAHsLVGkQCs in RHD_DNA_bind (in vitro); S866 tAEVkEDsAyGsQsV (in vitro)
- NCOR2 (nuclear receptor corepressor 2): S2407 AkVSGRPsSRKAKsP (in vivo and in vitro)
- BBC3 (BCL2 binding component 3): S10 RARQEGSsPEPVEGL in PUMA (in vivo)
- AMBRA1 (autophagy and beclin 1 regulator 1): S1043 CRPEALNsGVEYYWD (in vivo and in vitro)
- TRAF4 (TNF receptor associated factor 4): S426 kPGtWRGsLDEsSLG (in vivo and in vitro)
- MTOR (mechanistic target of rapamycin kinase): S1418 AILEsLIsINNKLQQ (in vitro); S1415 PTPAILEsLIsINNK (in vivo and in vitro)
- TAX1BP1 (Tax1 binding protein 1): S593 NYKELKRsLENPAER (in vivo); S624 RPPVRVPsWGLEDNV (in vivo)
- MTURN (maturin, neural progenitor differentiation regulator homolog): S58 GDNFHVWsESEDCLP in DUF4581 (in vitro)
- REL (REL proto-oncogene, NF-kB subunit): S557 SNTTVFVsQSDAFEG (in vitro)
- FOXA2 (forkhead box A2): S107 AGMGPHLsPSLsPLG in Forkhead_N (in vivo and in vitro); S111 PHLsPSLsPLGGQAA in Forkhead_N (in vivo and in vitro)
- NCOA3 (nuclear receptor coactivator 3): S857 PPYNRAVsLDsPVsV (in vitro)

Kinase: CHUK (component of inhibitor of nuclear factor kappa B kinase complex)
